superpathway of L-alanine biosynthesis

Source: MetaCyc pathway diagram

Processes:
1. glu + 3-methyl-2-oxobutanoate <=> 2-oxoglutarate + val
   catalysed by: IlvE; branched-chain amino acid aminotransferase; branched chain amino acid transaminase (inhibited by 4-methyl-2-oxopentanoate, (S)-3-methyl-2-oxopentanoate, 3-methyl-2-oxobutanoate)
2. D-ala <=> ala
   catalysed by: VanT; Alr (needs or is activated by PLP) (inhibited by D-cycloserine); DadX (needs or is activated by PLP) (inhibited by L-cycloserine, D-cycloserine, 2-chloro-L-alanine, gly, glycyl-glycine); alanine racemase (needs or is activated by PLP) (inhibited by hydroxylamine, phenylhydrazine)
3. an [L-cysteine desulfurase]-L-cysteine + cys => an [L-cysteine desulfurase]-S-sulfanyl-L-cysteine + ala
   catalysed by: IscS; NFS1
4. 2-oxoglutarate + ala <=> pyruvate + glu
   catalysed by: Aat; alanine transaminase; ALT1; AlaA; AlaC; alanine aminotransferase (needs or is activated by PLP) (inhibited by hydroxylamine, carboxymethoxylamine, p-hydroxymercuribenzoate, Hg2+); alanine aminotransferase; tryptophan aminotransferase [cytoplasm]; AlaB; ALT2
5. ala + 3-methyl-2-oxobutanoate <=> val + pyruvate
   catalysed by: AvtA (needs or is activated by PLP) (inhibited by 3-chloro-L-alanine)

Identifier: PWY0-1061
